Glycolysis in Oryzias latipes (Japanese rice fish) (Japanese killifish)

Class: Carbohydrate degradation

Sub-pathway: D-glyceraldehyde 3-phosphate from glycerone phosphate
Step 1 of 1: Triosephosphate isomerase, gene tpi1, UniProt Q589R5, EC 5.3.1.1, 4.2.3.3
  D-glyceraldehyde 3-phosphate = dihydroxyacetone phosphate [RHEA:18585]
  dihydroxyacetone phosphate = methylglyoxal + phosphate [RHEA:17937]
  Location: Cytoplasm
  Evidence for the pathway: by sequence model
